MNXR176748: RXN-2205.c

Reaction: a proteinogenic amino acid + 2-(5-methylsulfanyl)oxopentanoate = L-homomethionine + 2-Oxo-carboxylates
Not balanced or not checked.
Compounds:
- a proteinogenic amino acid (MNXM1075; metacycM:Amino-Acids-20), C2H4NO2*, charge 0, SMILES [*][C@H]([NH3+])C(=O)[O-]
- 2-(5-methylsulfanyl)oxopentanoate (MNXM2791; chebi:58815), C6H9O3S, charge -1, SMILES CSCCCC(=O)C(=O)[O-]
- L-homomethionine (MNXM1371805; chebi:50708), C6H13NO2S, charge 0, SMILES CSCCC[C@H](N)C(=O)O
- 2-Oxo-carboxylates (MNXM481104; seedM:cpd21904), C2O3*, charge -1, SMILES [*]C(=O)C(=O)[O-]
EC numbers: 2.6.1.-

The same reaction in each source database:
- ModelSEED rxn23780 (RXN-2205.c): 2-Oxo-5-methylthiopentanoic acid + Amino-Acids-20 = Homomethionine + 2-Oxo-carboxylates
- ModelSEED rxn28266 (RXN-2205.d): 2-Oxo-5-methylthiopentanoic acid + Amino-Acids-20 = Homomethionine + 2-Oxo-carboxylates
